Reaction: CTP + H(+) + sn-glycerol 3-phosphate = diphosphate + CDP-glycerol
Mass and charge balanced.

The same reaction in each source database:
- BiGG: Diphosphate + CDPglycerol C12H19N3O13P2 = CTP C9H12N3O14P3 + Glycerol 3-phosphate + H+
- BiGG: Diphosphate + CDPglycerol C12H19N3O13P2 = CTP C9H12N3O14P3 + Glycerol 3-phosphate
- KEGG: CTP + sn-Glycerol 3-phosphate <=> Diphosphate + CDP-glycerol
- MetaCyc: sn-glycerol 3-phosphate + CTP + H+ => (2R)-CDP-glycerol + diphosphate
- Rhea: sn-glycerol 3-phosphate + CTP + H(+) = CDP-glycerol + diphosphate
- ModelSEED: CTP + Glycerol-3-phosphate = PPi + CDPglycerol

Names: Glycerol-3-phosphate cytidylyltransferase; CTP:sn-glycerol-3-phosphate cytidylyltransferase; CDP-glycerol pyrophosphorylase; CTP:glycerol 3-phosphate cytidylyltransferase; Gro-PCT; R00856; cytidine diphosphate glycerol pyrophosphorylase; cytidine diphosphoglycerol pyrophosphorylase; glycerol-3-phosphate cytidylyltransferase
EC numbers: 2.7.7.39 (glycerol-3-phosphate cytidylyltransferase)
Source identifiers: BiGG G3PCT, BiGG G3PCT_1, KEGG R00856, MetaCyc 2.7.7.39-RXN, Rhea 13361, ModelSEED rxn00621
MetaNetX MNXR153689
